Metabolic regulation of pleotropic autophagy
Pleiotropic Effects of mTOR and Autophagy During Development and Aging. Kathrin Schmeisser, et al. Front Cell Dev Biol. 2019;7:192. PMC6749033, F2

Metabolic regulation of pleotropic autophagy. One mechanism that may contribute to the differential effects of autophagy on aging phenotypes is metabolism of S-adenosyl methionine (SAM). The enzyme nicotinamide N-methyl-transferase (NNMT) methylates nicotinamide (NAM) to N-methylnicotinamide (MNA) SAM as the methyl group donor. This reduced cellular concentration of SAM precludes it from functioning in the LCMT1/PP2A/NPRL2 pathway, that in turn regulates autophagy. Thus, the relative expression levels of enzymes like NNMT during aging can influence autophagy with have profound effects on neuronal function and survival. Created with BioRender.com.

Candidate Homo sapiens genes, from OCR of the figure and alias matching: LCMT1, NNMT, NPRL2, ULK1
